Pathways through which ES and rolipram induce neuronal differentiation
Rolipram and Electrical Stimulation Synergistically Promote Neuronal Differentiation of Adipose-derived Stromal Cells: an in Vitro Study. Milad Rahimzadegan, et al. Stem Cell Rev Rep. 2025 Jun 26;21(7). PMC12408716, F14

Summary of pathways through which ES and rolipram induce neuronal differentiation. ES could activate the cAMP pathway by stimulating adenylyl cyclase. In addition, rolipram could prevent degradation of the cAMP by inhibiting the PDE4. The activated cAMP pathway leads to increased expression of cytoskeleton proteins, neurite outgrowth, and nerve regeneration. Also, the ES improves Ca2+ influx, which can improve neuronal differentiation. Additionally, the cAMP pathway upregulates BDNF expression, enhancing cell viability and promoting neuronal differentiation. The Figure is created using BioRender.com. IRS: Insulin Receptor Substrate; PIP2: Phosphatidylinositol 4,5-bisphosphate; PIP3: Phosphatidylinositol [3–5]-trisphosphate; Ca²⁺: Calcium ion; ATP: Adenosine Triphosphate; cAMP: Cyclic Adenosine Monophosphate; AKT: Protein Kinase B; PI3K: Phosphoinositide 3-Kinase; PLC: Phospholipase C; DAG: Diacylglycerol; IP3: Inositol 1,4,5-trisphosphate; K-Ras: Kirsten Rat Sarcoma Viral Oncogene Homolog; Raf: Rapidly Accelerated Fibrosarcoma kinase; MEK: Mitogen-Activated Protein Kinase Kinase; ERK: Extracellular Signal-Regulated Kinase; PKC: Protein Kinase C; PKA: Protein Kinase A; PDE4: Phosphodiesterase 4; Rho GTPase: Rho family of small GTP-binding proteins; Cdc42: Cell Division Control Protein 42 homolog; GSK-3β: Glycogen Synthase Kinase 3 Beta; CREB: cAMP Response Element-Binding Protein; BAX: Bcl-2 Associated X Protein; Bcl-2: B-cell lymphoma 2; BDNF: Brain-Derived Neurotrophic Factor; 5’-AMP: 5’-Adenosine Monophosphate; CRE: cAMP Response Element

Possible Homo sapiens genes, matched automatically to the figure's text: BDNF, NGF, BAX, RHO, CDC42
